Text mining of the figure suggests these Homo sapiens genes: EDEM3, EDEM1, UGGT1, EDEM2

Caption: N-Linked glycan (A) and the calnexin cycle (B). As proteins are translocated into the ER membrane they are tagged with a 14-sugar moiety at N-X-S/T (where X is any amino acid but P) sequence motifs as shown in panel A. This post-translational modification serves a multitude of functions for the protein including increasing hydrophilicity, preventing aggregation, influencing tertiary contacts, and serving as a folding “barcode”. Through sequential cleavage of monosaccharides (gray dotted lines), the folding polypeptide can be engaged with different lectin chaperones involved in either ERAF or ERAD. The enzymes responsible for cleaving various glyosidic linkages are shown. The predominant folding pathway for glycosylated proteins is shown in panel B. Monoglucosylated proteins (1) are engaged by the membrane-anchored lectin chaperone calnexin (2, gray). Calnexin provides the protein with an isolated environment to fold, recruits essential cochaperones such as the disulfide isomerase ERp57 (cyan), and may also facilitate the proper tertiary packing of a MP by associating with exposed hydrophilic residues in the plane of the membrane. Association is transient; glucosidase II cleaves the terminal glucose residue on the glycan chain freeing the client polypeptide from engagement with calnexin. Proteins that have yet to attain their proper tertiary structure (3), are sensed by UGGT1 (orange) and reglucosylated, allowing reentry into the calnexin cycle (1). Proteins that have obtained their proper structure and post-translational modifications (particularly disulfide bonding) are sensed by UGGT1 and funneled toward the ER export machinery for ER exit (4). Polypeptides that fail to complete folding after consecutive cycles are eventually funneled out of the cycle and targeted for ERAD by the action of mannosidases.
Paper: Folding and Misfolding of Human Membrane Proteins in Health and Disease: From Single Molecules to Cellular Proteostasis. Justin T. Marinko, et al. Chem Rev. 2019 May 8;119(9):5537-5606. PMC6506414, F14
Pathway figure: N-Linked glycan (A) and the calnexin cycle (B)
